A biochemical reaction

[Equation]
Aspirin + H2O <=> Salicylate + Acetate

[Compounds]
- H2O (C00001, H2O)
- Acetate (C00033, C2H4O2)
- Salicylate (C00805, C7H6O3)
- Aspirin (C01405, C9H8O4)

[Substrate-product pairs]
- Acetate / Aspirin (RC00475)
- Salicylate / Aspirin (RC00476)

This reaction is acetylsalicylate O-acetylhydrolase.
KEGG reaction R02942

[Enzymes]
- acetylsalicylate deacetylase (EC 3.1.1.55)

[Cross-references]
- RHEA: 11755
